Automatic matches of the figure's words to Homo sapiens gene names (unchecked): BAX, XBP1, XPC, NOTCH1, ATR, ATM, CDC25C, E2F1

Caption: Schematic illustration of the molecular mechanism underlying the pleiotropic anticancer activity of As2O3 against GBM cells. As2O3 primarily targets mitochondria by inducing loss of mitochondrial membrane potential (ΔΨm) associated with an imbalance of the Bax/Bcl-2 ratio, as well as upregulation of mitoferrin-2, which in turn causes ROS accumulation, ultimately leads to apoptosis induction and/or cell cycle arrest. Impacts of As2O3 on ROS elimination system such as anti-oxidative enzymes and GSH also contribute to ROS accumulation, which has been closely linked to DNA damage and inhibition of human telomerase reverse transcriptase (hTERT). Silencing of mitochondrial glutaminase (GA) and xeroderma pigmentosum group C (XPC), inhibition of Nrf2/HO-1, and knockdown of X box-binding protein-1 (XBP1), all of which contribute to maintain the redox balance, sensitize GBM cells to As2O3. As2O3 also triggers necrotic and autophagic cell death as evidenced by LDH leakage and restoration of cell viability by the addition of autophagy inhibitors, respectively. Of note, As2O3 triggers a cytocidal effect against GBM cells regardless of different p53 status (p53-w/p53-mut). Inhibition of the Notch1 signaling pathway and downregulation of VEGF, along with suppression of MMPs (MMP-2 and MMP-9), contribute to As2O3-mediated cell cycle arrest, inhibition of migration/invasion, and angiogenesis
Paper: Harnessing Arsenic Derivatives and Natural Agents for Enhanced Glioblastoma Therapy. Bo Yuan, et al. Cells. 2024 Dec;13(24). PMC11674460, F2
Pathway figure: The molecular mechanism underlying the pleiotropic anticancer activity of As2O3 against GBM cells
